ADP-ribosyltransferase activity of SIRT6 and ADP-ribosylation of PARP1 during DNA repair (Human)
GO-CAM causal activity model. Organism: Homo sapiens.

Steps, upstream to downstream:
1. protein ADP-ribosyltransferase-substrate adaptor activity, enabled by HPF1 [PMID 32028527]
   input: PARP1 [PMID 32028527]
   occurs in: site of DNA damage [PMID 32939087]
   part of: double-strand break repair [PMID 32028527]
   directly positively regulates (+) step 6 (PARP1 NAD+-protein-serine ADP-ribosyltransferase activity) [PMID 32028527]

2. DNA damage sensor activity, enabled by SIRT6 [PMID 32538779]
   occurs in: site of double-strand break [PMID 32538779]
   part of: positive regulation of double-strand break repair [PMID 32538779]
   directly positively regulates (+) step 4 (SIRT6 NAD+-protein mono-ADP-ribosyltransferase activity) [PMID 21680843]

3. protein serine/threonine kinase activity, enabled by MAPK8 [PMID 27568560]
   input: SIRT6 [PMID 27568560]
   part of: cellular response to oxidative stress [PMID 27568560]
   directly positively regulates (+) step 4 (SIRT6 NAD+-protein mono-ADP-ribosyltransferase activity) [PMID 27568560]

4. NAD+-protein mono-ADP-ribosyltransferase activity, enabled by SIRT6 [PMID 21680843, PMID 27568560]
   input: PARP1 [PMID 21680843, PMID 27568560]
   occurs in: site of double-strand break [PMID 21680843]
   part of: protein localization to site of double-strand break (part of double-strand break repair) [PMID 27568560]
   directly positively regulates (+) step 5 (PARP1 damaged DNA binding) [PMID 21680843]

5. damaged DNA binding, enabled by PARP1 [PMID 27568560]
   occurs in: site of double-strand break [PMID 27568560]
   part of: double-strand break repair [PMID 27568560]
   directly positively regulates (+) step 6 (PARP1 NAD+-protein-serine ADP-ribosyltransferase activity) [PMID 27568560]

6. NAD+-protein-serine ADP-ribosyltransferase activity, enabled by PARP1 [PMID 32028527]
   occurs in: site of double-strand break [PMID 27568560]
   part of: double-strand break repair [PMID 27568560]
   directly positively regulates (+) step 7 (PARP1 NAD+ poly-ADP-ribosyltransferase activity) [PMID 28190768, PMID 32028527]

7. NAD+ poly-ADP-ribosyltransferase activity, enabled by PARP1 [PMID 28190768]
   occurs in: site of double-strand break [PMID 27568560]
   part of: protein poly-ADP-ribosylation (part of double-strand break repair) [PMID 28190768]

Gene products: HPF1, MAPK8, PARP1, SIRT6